RHEA:76267: carnosine(in) = carnosine(out)

Participants:
- carnosine [carnosine zwitterion] (inside): CHEBI:57485; formula C9H14N4O3, charge 0; SMILES [NH3+]CCC(=O)N[C@@H](Cc1c[nH]cn1)C(=O)[O-]
- carnosine [carnosine zwitterion] (outside): CHEBI:57485; formula C9H14N4O3, charge 0; SMILES [NH3+]CCC(=O)N[C@@H](Cc1c[nH]cn1)C(=O)[O-]
Reaction SMILES (left to right): [NH3+]CCC(=O)N[C@@H](CC1=CNC=N1)C(=O)[O-]>>[NH3+]CCC(=O)N[C@@H](CC1=CNC=N1)C(=O)[O-]
Status: approved, transport across a membrane, chemically balanced.

Enzymes curated in Swiss-Prot (1 proteins, 1 organisms):
- Homo sapiens (Human): SLC22A15, Solute carrier family 22 member 15 (Q8IZD6; physiological direction right-to-left; experimental; PMID:33124720)

Literature: PMID:33124720
